Text mining of the figure suggests these Homo sapiens genes: LRG1, NOX4, ROCK1, SMAD2, CTNNB1, SRF, SMAD3, SMAD4, TF, STAT3, SMAD1, SMAD5

Caption: LRG1 signaling pathways in fibrosis. Schematic overview of signaling pathways modulated by LRG1 in regulating fibrosis in a cell-specific manner. LRG1 promotes fibrosis through the TGF-β canonical pathway (TGF-β/Smad2/3) and non-canonical pathways, such as MAPK/p38, HIF-1α, and PI3K/Akt signaling. The ROCK1/MRTF-A/SRF pathway may also contribute to LRG1/TGF-β-mediated fibrosis. In addition to the TGF-β pathways, LRG1 has been shown to enhance fibrosis via the JAK/STAT3 pathway driven by IL-6. Additionally, Wnt/β-catenin signaling may also participate in LRG1-mediated fibrotic processes. Other potential receptors for LRG1's fibrotic effects remain to be identified. Interestingly, LRG1 can also inhibit fibrosis through the TGF-β/Smad1/5/8 pathway, a mechanism it uses to induce pathogenic angiogenesis. TF: Transcription factor. LRP: Low-density lipoprotein receptor-related protein. FZD: Frizzled receptor. Created with BioRender.com
Paper: The critical role of LRG1 in pathological fibrosis. Tianxiang Yang, et al. J Mol Med (Berl). 2025 Oct 10;103(11-12). PMC12675565, F4
Pathway figure: LRG1 signaling pathways in fibrosis
